Causal activity model. Organism: Homo sapiens.

1. cytokine activity, enabled by TGFB1 [direct assay: PMID 32644293]
   occurs in: extracellular region [PMID 32644293]
   part of: transforming growth factor beta receptor signaling pathway (part of regulatory T cell differentiation) [PMID 32644293]
   directly positively regulates (+) step 2 (USP44 deubiquitinase activity) [direct assay: PMID 32644293]
   is causally upstream of, positive effect (+) step 2 (USP44 deubiquitinase activity) [direct assay: PMID 32644293]
2. deubiquitinase activity, enabled by USP44 [direct assay: PMID 32644293]
   input: FOXP3 [PMID 32644293]
   occurs in: nucleus (part of induced T-regulatory cell) [PMID 32644293]
   part of: regulatory T cell differentiation [PMID 32644293]
   directly positively regulates (+) step 3 (FOXP3 DNA-binding transcription factor activity) [direct assay: PMID 32644293]
3. DNA-binding transcription factor activity, enabled by FOXP3 [direct assay: PMID 32644293]
   occurs in: nucleus (part of induced T-regulatory cell) [PMID 32644293]
   part of: regulatory T cell differentiation [PMID 32644293]

Gene products: FOXP3, TGFB1, USP44

Model: USP44-mediated FOXP3 deubiquitination leading to regulatory T-cell differentiation (Human)